# NOS3 (nitric oxide synthase 3)

Organism: Sus scrofa
Source: PhosphoSitePlus regulatory sites

Modified sites with a known effect (2):
- T497 phosphorylation: TGIARKKtFKEVANA | function: enzymatic activity, inhibited | PMID 15333638
- S1179 phosphorylation: TSRIRTQsFSLQERH | function: enzymatic activity, induced | PMID 15333638

Protein type: Amino Acid Metabolism - arginine and proline; EC 1.14.13.39; Oxidoreductase
UniProt: Q7YSG7
